Protein: CTCF (CCCTC-binding factor)
Organism: Gallus gallus
Source: PhosphoSitePlus regulatory sites
Protein type: C2H2-type zinc finger protein; Transcription factor; Tumor suppressor
UniProt: Q08705

Modified sites with a known effect (4):
- S604 phosphorylation: GRKRKMRsKKEDSSD | process: transcription, altered; cell growth, altered | PMID 11238955
- S609 phosphorylation: MRSKKEDsSDSEENA | process: transcription, altered; cell growth, altered | PMID 11238955
- S610 phosphorylation: RSKKEDSsDSEENAE | process: transcription, altered; cell growth, altered | PMID 11238955
- S612 phosphorylation: KKEDSSDsEENAEPD | function: activity, inhibited | process: transcription, induced; transcription, altered; cell growth, altered | note: Phosphorylation mutant S612A inhibited transcriptional repression of transcription (CAT activity than wild-type CTCF.   Phosphorylation mutant S612A showed transcriptional repression (CAT activity) not significantly different from wild-type after co-transfection with CK2.   S612A  also did not significanty alter growth suppression of COS7 cells in comparison with wild-type. | PMID 11238955; 15733852
